Organism: Mus musculus
Source: MetaMarkers
Tissue: bone marrow

Top markers by recurrence across datasets (200):
Cd74, H2-Aa, H2-Ab1, H2-Eb1, Ly6d, Cd79a, Ms4a1, Shisa5, Cd79b, Serp1, Ly6a, Cd52, Tpt1, Gimap4, H2-K1, Tapbp, Cybb, Map3k1, Crip1, Tmsb4x, Tpm4, Sap30l, Arf6, Rbm15, Ctsc,
Cd19, Rassf5, Atf6, Rpl5, Selenow, Ly6e, Ptprcap, Ltb, Cnp, Ptgr3, Srebf2, Clptm1l, Ptpn22, Lpgat1, Actr3, Jund, Tmem123, Cutc, Tuba1a, Fgfr1op2, Trim24, Rps29, Klf2, Sla, Ctss,
Fcrla, Ifi27l2a, Cd37, Rps10, Pou2af1, Rhot1, Mtdh, Kdelr1, Myo18a, Bank1, Cdc42, Sash3, Prr5, Rps8, Mff, Grap, Utp3, Rheb, Pou2f2, Nr3c1, Xiap, Actb, Gimap6, Lgmn, Serinc3,
Rpl36al, Pkig, Myo1e, Samhd1, Ctsh, Sh3bp5, St6gal1, Hvcn1, Pnrc1, Tnfrsf13c, Blnk, Snapc5, Septin11, Ralgps2, S1pr1, Ubc, Ets1, Rps25, Rps13, Rps11, Chpf, Rnf187, Il2rg, Slbp, Brd2,
S100a11, Spcs2, Ubap2, Bhlhe41, Ftl1, Nfkb2, Hint1, Wdr89, Slamf7, Tg, Pkp3, Ikzf3, Relb, Rapgef5, Prkcb, Zbtb2, Ppp1r16b, Bbln, Wdr1, Adam19, Chmp4b, Irf1, Manf, Sfn, Trib1,
Acp1, Stoml1, Pitpna, Gpr183, Ppp3cc, Myl4, Txndc5, Ngfr, Irf4, Clk1, Nacc2, Lbh, Limd2, Palm3, Hepacam2, Ankrd55, Plcd3, Slc7a3, Tnfrsf17, Ccr10, Bcl2a1d, Ppef2, Me1, Tmem170, Cd55,
Ddx25, Acp5, Derl3, Sorcs2, Tmed7, Rab19, Kbtbd12, Zfp418, Acot10, Endou, Prdm9, Cd28, Prox2, Lamc1, Slc25a35, Dusp22, Cnst, Rps24, Cnot1, Slc7a7, Prkcz, Slc2a6, Tmem154, Sqstm1, Bcl6,
Camk2b, Skil, Tspan15, Galnt12, Slc44a1, Akap17b, Enpp1, Zfp772, Lepr, Snx20, Ubl3, Amigo1, Pmaip1, Zbtb49, Chst11, Sdc1, St8sia6, Abhd6, Arhgap39, Polh, Plekha1, Zfp628, Ndfip1, Serpinb6a, Ly9

Cell type: naive B cell
